MNXR203992: reaction in the MetaNetX namespace

Reaction: 3-Hydroxydesloratadine (MNXM1560275) [side 1] = 3-Hydroxydesloratadine (MNXM1560275) [side 2]
Mass and charge balanced. Transport between compartments.
Compounds:
- 3-Hydroxydesloratadine (MNXM1560275; vmhM:3oh_dlor), C22H23ClN2O3, charge 0, SMILES CCOC(=O)N1CCC(=C2C3=CC=C(Cl)C=C3CCC3=CC(O)=CN=C32)CC1

The same reaction in each source database:
- VMH 3OH_DLORte: 3-Hydroxydesloratadine [cytosol] => 3-Hydroxydesloratadine [extracellular]
- VMH 3OH_DLORtepp: 3-Hydroxydesloratadine [cytosol] => 3-Hydroxydesloratadine [periplasm]
- VMH 3OH_DLORtex: 3-Hydroxydesloratadine [extracellular] => 3-Hydroxydesloratadine [periplasm]
